References for The Coxiella Porin P1 (CPP1) Family (TC 1.B.43)

Coleman, S.A., E.R. Fischer, D. Howe, D.J. Mead, and R.A. Heinzen. (2004). Temporal analysis of Coxiella burnetii morphological differentiation. J. Bacteriol. 186: 7344-7352.
Varghees, S., K. Kiss, G. Frans, O. Braha, and J.E. Samuel. (2002). Cloning and porin activity of the major outer membrane protein P1 from Coxiella burnetii. Infect. Immun. 70: 6741-6750.